# bacteriochlorophyllide d C-20 methyltransferase
KEGG ortholog K13604
Symbol: bchU
EC: 2.1.1.333

[Reactions catalysed]
* Bacteriochlorophyllide d + S-Adenosyl-L-methionine <=> Bacteriochlorophyllide c + S-Adenosyl-L-homocysteine (R09063)

[Pathways]
* Porphyrin metabolism (map00860)
* Biosynthesis of secondary metabolites (map01110)

[Functional classification]
* Enzymes > 2. Transferases > 2.1  Transferring one-carbon groups > 2.1.1  Methyltransferases > 2.1.1.333  bacteriochlorophyllide d C-20 methyltransferase

[Cross-references]
* COG: COG2813

[References]
* Maresca JA et al. The bchU gene of Chlorobium tepidum encodes the c-20 methyltransferase in bacteriochlorophyll c biosynthesis. J Bacteriol 186:2558-66 (2004) doi:10.1128/JB.186.9.2558-2566.2004
